Organism: Desulfatibacillum aliphaticivorans

Sub-pathway: ADP-L-glycero-beta-D-manno-heptose from D-glycero-beta-D-manno-heptose 7-phosphate
Step 1 of 4: Bifunctional protein HldE, gene hldE (Dalk_2824), UniProt B8FB71, EC 2.7.1.167, 2.7.7.70
  D-glycero-beta-D-manno-heptose 7-phosphate + ATP = D-glycero-beta-D-manno-heptose 1,7-bisphosphate + ADP + H(+) [RHEA:27473]
  D-glycero-beta-D-manno-heptose 1-phosphate + ATP + H(+) = ADP-D-glycero-beta-D-manno-heptose + diphosphate [RHEA:27465]
  Function: Catalyzes the phosphorylation of D-glycero-D-manno-heptose 7-phosphate at the C-1 position to selectively form D-glycero-beta-D-manno-heptose-1,7-bisphosphate.
  Function: Catalyzes the ADP transfer from ATP to D-glycero-beta-D-manno-heptose 1-phosphate, yielding ADP-D-glycero-beta-D-manno-heptose.
  Evidence for the pathway: by sequence model
Step 3 of 4: Bifunctional protein HldE, gene hldE (Dalk_2824), UniProt B8FB71, EC 2.7.1.167, 2.7.7.70
  D-glycero-beta-D-manno-heptose 7-phosphate + ATP = D-glycero-beta-D-manno-heptose 1,7-bisphosphate + ADP + H(+) [RHEA:27473]
  D-glycero-beta-D-manno-heptose 1-phosphate + ATP + H(+) = ADP-D-glycero-beta-D-manno-heptose + diphosphate [RHEA:27465]
  Function: Catalyzes the phosphorylation of D-glycero-D-manno-heptose 7-phosphate at the C-1 position to selectively form D-glycero-beta-D-manno-heptose-1,7-bisphosphate.
  Function: Catalyzes the ADP transfer from ATP to D-glycero-beta-D-manno-heptose 1-phosphate, yielding ADP-D-glycero-beta-D-manno-heptose.
  Evidence for the pathway: by sequence model

Pathway: ADP-L-glycero-beta-D-manno-heptose biosynthesis (nucleotide-sugar biosynthesis) in Desulfatibacillum aliphaticivorans.
